MNXR199313: NADH:ubiquinone reductase (Na(+)-transporting)

Reaction: NADH [side 1] + Na(+) [side 1] + a menaquinone [side 1] = Na(+) [side 2] + a menaquinol [side 1] + NAD(+) [side 1]
Not balanced or not checked. Transport between compartments.
Compounds:
- NADH (MNXM10; chebi:57945), C21H27N7O14P2, charge -2, SMILES NC(=O)C1=CN([C@@H]2O[C@H](COP(=O)([O-])OP(=O)([O-])OC[C@H]3O[C@@H](N4C=NC5=C4N=CN=C5N)[C@H](O)[C@@H]3O)[C@@H](O)[C@H]2O)C=CC1
- Na(+) (MNXM27; chebi:29101), Na, charge 1, SMILES [Na+]
- a menaquinone (MNXM732747; metacycM:Menaquinones), C16H15O2*, charge 0, SMILES [*]C/C(C)=C/CC1=C(C)C(=O)C2=CC=CC=C2C1=O
- a menaquinol (MNXM736185; metacycM:Menaquinols), C16H17O2*, charge 0, SMILES [*]C/C(C)=C/CC1=C(C)C(O)=C2C=CC=CC2=C1O
- NAD(+) (MNXM8; chebi:57540), C21H26N7O14P2, charge -1, SMILES NC(=O)C1=CC=C[N+]([C@@H]2O[C@H](COP(=O)([O-])OP(=O)([O-])OC[C@H]3O[C@@H](N4C=NC5=C4N=CN=C5N)[C@H](O)[C@@H]3O)[C@@H](O)[C@H]2O)=C1
EC numbers: 7.2.1.1 (NADH:ubiquinone reductase (Na(+)-transporting))

The same reaction in each source database:
- MetaCyc RXN-22450: Na+ [inside] + a menaquinone [inside] + NADH [inside] + H+ [inside] => Na+ [outside] + a menaquinol [inside] + NAD+ [inside]
